Category: Cullins
Organism: Homo sapiens
Source: HGNC, mainclass

Members (8):
- CUL1, CUL2, CUL3, CUL4A, CUL4B, CUL5, CUL7, CUL9